CACNA1C
guinea pig, PhosphoSitePlus regulatory sites

Protein type: Channel, calcium; Membrane protein, integral; Membrane protein, multi-pass
UniProt: BAA34185.2

Modified sites with a known effect (4):
- S1574 phosphorylation: VACKRLVsMNMPLNS | domain GPHH | function: activity, induced; molecular association, regulation; protein conformation | protein binding: Calmodulin (disrupted) | PMID 25209265; 30042022
- T1603 phosphorylation: RTALRIKtEGNLEQA | domain Ca_chan_IQ | function: activity, induced | protein binding: Calmodulin (induced) | PMID 19340532
- S1626 phosphorylation: KKIWKRTsMKLLDQV | domain Ca_chan_IQ | function: activity, induced; molecular association, regulation; protein conformation | protein binding: Calmodulin (disrupted) | PMID 30042022
- S1699 phosphorylation: PEIRRAIsGDLTAEE | domain CAC1F_C | function: activity, induced; molecular association, regulation; protein conformation | protein binding: Calmodulin (disrupted) | PMID 30042022
